Reaction: 4-CDP-2-C-methyl-D-erythritol 2-phosphate [side 1] = 4-CDP-2-C-methyl-D-erythritol 2-phosphate [side 2]
Mass and charge balanced. Transport between compartments.

The same reaction in each source database:
- ModelSEED: 2-phospho-4--cytidine5-diphospho-2-C-methyl-D-erythritol [outside] = 2-phospho-4--cytidine5-diphospho-2-C-methyl-D-erythritol [inside]
- ModelSEED: 2-phospho-4--cytidine5-diphospho-2-C-methyl-D-erythritol [inside] = 2-phospho-4--cytidine5-diphospho-2-C-methyl-D-erythritol [outside]

Names: TRANS-RXNBWI-115630.ce.maizeexp.2-PHOSPHO-4-CYTIDINE-5-DIPHOSPHO-2-C-MET_2-PHOSPHO-4-CYTIDINE-5-DIPHOSPHO-2-C-MET; TRANS-RXNBWI-115630.cg.maizeexp.2-PHOSPHO-4-CYTIDINE-5-DIPHOSPHO-2-C-MET_2-PHOSPHO-4-CYTIDINE-5-DIPHOSPHO-2-C-MET

Source identifiers: ModelSEED rxn29890, ModelSEED rxn38760
MetaNetX MNXR179072
